Pathway figure: Signalling pathway of FX resistance to cardiac fibroblast transdifferentiation
Paper: Fucoxanthin inhibits cardiac fibroblast transdifferentiation by alleviating oxidative stress through downregulation of BRD4. Jinxia Han, et al. PLoS One. 2023;18(9):e0291469. PMC10497131, F6
Possible Homo sapiens genes, matched automatically to the figure's text: GABPA, NFE2L2, ANGPT2, VPS51, KEAP1, BRD4, HMOX1
